Organism: Neisseria gonorrhoeae (strain NCCP11945)

Sub-pathway: L-tryptophan from chorismate
Step 3 of 5: N-(5'-phosphoribosyl)anthranilate isomerase, gene trpF (NGK_0403), UniProt B4RJU3, EC 5.3.1.24
  N-(5-phospho-beta-D-ribosyl)anthranilate = 1-(2-carboxyphenylamino)-1-deoxy-D-ribulose 5-phosphate [RHEA:21540]
  Evidence for the pathway: by sequence model
Step 4 of 5: Indole-3-glycerol phosphate synthase, gene trpC (NGK_2120), UniProt B4RPF1, EC 4.1.1.48
  1-(2-carboxyphenylamino)-1-deoxy-D-ribulose 5-phosphate + H(+) = (1S,2R)-1-C-(indol-3-yl)glycerol 3-phosphate + CO2 + H2O [RHEA:23476]
  Evidence for the pathway: by sequence model
Step 5 of 5: Tryptophan synthase beta chain, gene trpB (NGK_0418), UniProt B4RJV8, EC 4.2.1.20
  (1S,2R)-1-C-(indol-3-yl)glycerol 3-phosphate + L-serine = D-glyceraldehyde 3-phosphate + L-tryptophan + H2O [RHEA:10532]
  Cofactors: pyridoxal 5'-phosphate
  Function: The beta subunit is responsible for the synthesis of L-tryptophan from indole and L-serine.
  Evidence for the pathway: by sequence model

Pathway: L-tryptophan biosynthesis (amino-acid biosynthesis) in Neisseria gonorrhoeae (strain NCCP11945).
